acifluorfen
Sus scrofa, Comparative Toxicogenomics Database, MeSH C018425

Acifluorfen results in decreased activity of protein:
- PPOX (PMID 7697001)
